GIGYF2
Organism: Homo sapiens

Complexes listed under this subunit:
- GIGYF2, TNRC6A [PDB; PDB:7rup]
- HT_DM_Cluster239: EIF4E2, GIGYF1, GNPDA1, GIGYF2, GNPDA2 [Compleat; PMID 22036573]
- EIF4E2/GIGYF2 complex: EIF4E2 x2, GIGYF2 x2 [PDB, SIGNOR, hu.MAP2; PDB:5nvl, PDB:5nvm]